Kinetic measurements of one enzymatic reaction
Homo sapiens: aldehyde reductase (EC 1.1.1.21).
  - forward direction; rate law Sequential ordered Bi Bi; recombinant; pH 7, 25 °C; Km(1-Naphthaldehyde) 8e-06 M, concentration(NADPH) 0.0001 M, kcat/Km(1-Naphthaldehyde) 3.333e+05 M^-1 s^-1, kcat 2.6 s^-1

Reaction: H+ + NADPH + 1-Naphthaldehyde <-> NADP+ + 1-Hydroxymethylnaphthalene (SABIO-RK)
MetaNetX Reaction: MNXR130081